Pathway figure: Diagram of metabolic pathways may be affected by addition of copper ions for BtX023
Paper: Enhancing the insecticidal activity of new Bacillus thuringiensis X023 by copper ions. Zhuolin Liu, et al. Microb Cell Fact. 2020;19:195. PMC7568400, F7

Caption: The diagram of metabolic pathways may be affected by addition of copper ions for BtX023. The solid red line indicates direct effect, and the red dotted line indicates indirect effect. The proteins marked in red are up-regulated, and the green are down-regulated. The blue line represents the NADPH+ produced from the Krebs cycle into the respiratory chain. a Synthesis of BCAA and some other amino acids. The red boxes are labeled with amino acids that may be synthetically upregulated, and the green rounded boxes are labeled with amino acids that may be downregulated. b Citrate cycle and oxaloacetate cycle pathway, and the expression of both key proteins are significantly upregulated. c Oxidative phosphorylation in which the portion of the IV subunit (cytochrome c oxidase) containing Cu2+ is indicated in red
